Organism: Escherichia coli K-12 MG1655
Source: RegulonDB 14.5
Location: 4112967-4113721, forward strand
Promoter sequences: the transcription start is the capital letter

Genes in order:
1. yiiS (b3922): DUF406 domain-containing protein YiiS
2. uspD (b3923): universal stress protein D

Transcription units:
- yiiS, uspD, from promoter yiiSp (sigma24), start -98 from yiiS, sequence gcaaatgacaatacccggaaaatccttctgaactcttcaccttaagcaatatcaaaaaaaAtggtaatccataagatcatt; activated by YdeO, ppGpp. Weak evidence.

Operon: yiiS-uspD
